Organism: Pseudomonas aeruginosa PAO1
Location: Cytoplasmic
General function: DNA dealkylation involved in DNA repair, base-excision repair, DNA repair
Specific function: DNA-3-methyladenine glycosylase activity, catalytic activity

Reactions
DNA-with-Alkylated-Adenines + Water => DNA-containing-aPurinic-Sites + 3-methyladenine

Gene Ontology
Function: DNA-3-methyladenine glycosylase activity; catalytic activity
Process: DNA dealkylation involved in DNA repair; base-excision repair; DNA repair

Protein: DNA-3-methyladenine glycosidase I (tag, PA0010)